A compound

Properties
- Formula: C27H46O4
- Exact mass: 434.3396
- Mol weight: 434.65

Reactions
- this compound <=> Tomatidine (R08507)
- this compound <=> Solanidine (R08508)
- 22,26-Dihydroxycholesterol + 2-Oxoglutarate + Oxygen <=> this compound + Succinate + CO2 (R12848, EC 1.14.11.-)

Pathways
- Biosynthesis of various alkaloids (map00996)

Classification
- Lipids > ST  Sterol lipids > ST01 Sterols > ST0101 Cholesterol and derivatives

This compound is 16alpha,22,26-Trihydroxycholesterol.
KEGG compound C22448

Cross-references
- PubChem: 497619807
